Agonism, Androgen receptor leads to Reduction, Vitellogenin synthesis in liver
Key event relationship 1385, AOP-Wiki
Upstream event: Agonism, Androgen receptor
Downstream event: Reduction, Vitellogenin synthesis in liver

Taxa (evidence): fathead minnow (high), Danio rerio (moderate), medaka (moderate), Fundulus heteroclitus (high)
Life stages: Adult, reproductively mature (high)
Sex: Female (high)

Part of:
- Androgen receptor agonism leading to reproductive dysfunction (in repeat-spawning fish) (AOP 23)

Description:
At present, a direct structural/functional linkage between androgen receptor agonism and reduced plasma vitellogenin concentrations is not known. Consequently, the relationship is supported primarily via association/correlation.

Weight of evidence:
Updated 2017-03-17.

Biological plausibility:
Synthesis of the steroidogenic enzymes that catalyze the formation of testosterone from cholesterol as a precursor as well as 17ß-estradiol (E2) from testosterone is stimulated by gonadotropins whose synthesis and secretion are in turn regulated by gonadotropin releasing hormone (GnRH) released from the hypothalamus (Payne and Hales 2004; Norris 2007; Miller 1988). Strong AR agonists are thought to exert negative feedback along the hypothalamic-pituitary-gonadal axis, leading to decreased stimulation of the steroidogenic pathway and subsequent declines in E2 production. E2 is known to be a major regulator of hepatic vitellogenin production (Tyler et al. 1996; Tyler and Sumpter 1996; Arukwe and GoksØyr 2003).

Empirical evidence:
Direct support for the effect of AR agonists on plasma vitellogenin (VTG) concentrations:
- Ekman et al. (2011) reported significant reductions in plasma VTG in female fathead minnows exposed to 0.5 ng 17beta-trenbolone/L for 4 or 8 d, or to 0.05 ng/L for 8 d.
- Ankley et al. (2010) showed significant reductions in plasma VTG in four independent experiments in which female fathead minnows were exposed to 17beta-trenbolone for 14 d and a fifth experiment where they were exposed for 21 d.
- Seki et al. (2006) showed significant reductions in plasma VTG in three different species of female fish (Oryzias latipes, Danio rerio, Pimephales promelas) following 21 d of exposure to 17beta-trenbolone.
- Villeneuve et al. (2016) reported significant reductions in plasma VTG following 22 d of exposure to 0.5 ng 17beta-trenbolone/L.
- Jensen et al. (2006) observed significant reductions in plasma VTG in female fathead minnows following exposure to 17alpha-trenbolone for 21 d.
- LaLone et al. (2013) reported significant reductions in plasma VTG in female fathead minnows exposed to 5 ug/L or higher concentrations of spironolactone.
- Rutherford et al. (2015) reported significant reductions in plasma VTG in female Fundulus heteroclitus after 14 d of exposure to 100 ug 5alpha-dihydrotestosterone/L as well as after exposure to 1 ug methyltestosterone/L.
- Sharpe et al. (2004), detected significant reductions in plasma VTG in female Fundulus heteroclitus exposed to 0.25 ug/L methyltestosterone for 7 d or 0.01 ug/L for 14 d.

Uncertainties and inconsistencies:
None noted.

Quantitative understanding:
- Li et al. (2011) describe a computational model of the female fathead minnow (Pimephales promelas) hypothalamic-pituitary-gonadal axis that can be used to simulate impacts on plasma T, plasma E2, and plasma vitellogenin concentrations following exposure to 17ß-trenbolone. However, to date, that model has not been robustly tested to determine applicability to other species, or other types of AR agonists.
- At present, the scope of data for associating AR-activation potency with decreased plasma VTG is not sufficient to describe a quantitative response-response relationship.

Taxonomic applicability:
This KER is potentially applicable to reproductively mature, adult, oviparous vertebrates.
- Androgen receptor orthologs are primarily limited to vertebrates (Baker 1997; Thornton 2001; Eick and Thornton 2011; Markov and Laudet 2011).
- Oviparous vertebrates synthesize yolk precursor proteins that are transported in the circulation for uptake by developing oocytes. Many invertebrates also synthesize vitellogenins that are taken up into developing oocytes via active transport mechanisms. However, invertebrate vitellogenins are transported in hemolymph or via other transport mechanisms rather than plasma.

References:
- Ankley GT, Jensen KM, Kahl MD, Durhan EJ, Makynen EA, Cavallin JE, Martinović D, Wehmas LC, Mueller ND, Villeneuve DL. Use of chemical mixtures to differentiate mechanisms of endocrine action in a small fish model. Aquat Toxicol. 2010 Sep 1;99(3):389-96. doi: 10.1016/j.aquatox.2010.05.020.
- Arukwe A, Goksøyr A. 2003. Eggshell and egg yolk proteins in fish: hepatic proteins for the next generation: oogenetic, population, and evolutionary implications of endocrine disruption. Comparative Hepatology 2(4): 1-21.
- Baker ME. 1997. Steroid receptor phylogeny and vertebrate origins. Molecular and cellular endocrinology 135(2): 101-107.
- Eick GN, Thornton JW. 2011. Evolution of steroid receptors from an estrogen-sensitive ancestral receptor. Molecular and cellular endocrinology 334(1-2): 31-38.
- Ekman DR, Villeneuve DL, Teng Q, Ralston-Hooper KJ, Martinović-Weigelt D, Kahl MD, Jensen KM, Durhan EJ, Makynen EA, Ankley GT, Collette TW. Use of gene expression, biochemical and metabolite profiles to enhance exposure and effects assessment of the model androgen 17β-trenbolone in fish. Environ Toxicol Chem. 2011 Feb;30(2):319-29. doi: 10.1002/etc.406.
- Jensen KM, Makynen EA, Kahl MD, Ankley GT. Effects of the feedlot contaminant 17alpha-trenbolone on reproductive endocrinology of the fathead minnow. Environ Sci Technol. 2006 May 1;40(9):3112-7.
- Jolly C, Katsiadaki I, Le Belle N, Mayer I, Dufour S. 2006. Development of a stickleback kidney cell culture assay for the screening of androgenic and anti-androgenic endocrine disrupters. Aquatic toxicology 79(2): 158-166.
- LaLone CA, Villeneuve DL, Cavallin JE, Kahl MD, Durhan EJ, Makynen EA, Jensen KM, Stevens KE, Severson MN, Blanksma CA, Flynn KM, Hartig PC, Woodard JS, Berninger JP, Norberg-King TJ, Johnson RD, Ankley GT. Cross-species sensitivity to a novel androgen receptor agonist of potential environmental concern, spironolactone. Environ Toxicol Chem. 2013 Nov;32(11):2528-41. doi: 10.1002/etc.2330.
- Li Z, Kroll KJ, Jensen KM, Villeneuve DL, Ankley GT, Brian JV, Sepúlveda MS, Orlando EF, Lazorchak JM, Kostich M, Armstrong B, Denslow ND, Watanabe KH. A computational model of the hypothalamic: pituitary: gonadal axis in female fathead minnows (Pimephales promelas) exposed to 17α-ethynylestradiol and 17β-trenbolone. BMC Syst Biol. 2011 May 5;5:63. doi: 10.1186/1752-0509-5-63.
- Markov GV, Laudet V. 2011. Origin and evolution of the ligand-binding ability of nuclear receptors. Molecular and cellular endocrinology 334(1-2): 21-30.
- Miller WL. 1988. Molecular biology of steroid hormone synthesis. Endocrine reviews 9(3): 295-318.
- Norris DO. 2007. Vertebrate Endocrinology. Fourth ed. New York: Academic Press.
- Payne AH, Hales DB. 2004. Overview of steroidogenic enzymes in the pathway from cholesterol to active steroid hormones. Endocrine reviews 25(6): 947-970.
- Rutherford R, Lister A, Hewitt LM, MacLatchy D. Effects of model aromatizable (17α-methyltestosterone) and non-aromatizable (5α-dihydrotestosterone) androgens on the adult mummichog (Fundulus heteroclitus) in a short-term reproductive endocrine bioassay. Comp Biochem Physiol C Toxicol Pharmacol. 2015 Apr;170:8-18. doi: 10.1016/j.cbpc.2015.01.004.
- Seki M, Fujishima S, Nozaka T, Maeda M, Kobayashi K. Comparison of response to 17 beta-estradiol and 17 beta-trenbolone among three small fish species. Environ Toxicol Chem. 2006 Oct;25(10):2742-52.
- Sharpe RL, MacLatchy DL, Courtenay SC, Van Der Kraak GJ. Effects of a model androgen (methyl testosterone) and a model anti-androgen (cyproterone acetate) on reproductive endocrine endpoints in a short-term adult mummichog (Fundulus heteroclitus) bioassay. Aquat Toxicol. 2004 Apr 28;67(3):203-15.
- Thornton JW. 2001. Evolution of vertebrate steroid receptors from an ancestral estrogen receptor by ligand exploitation and serial genome expansions. Proceedings of the National Academy of Sciences of the United States of America 98(10): 5671-5676.
- Tyler C, Sumpter J. 1996. Oocyte growth and development in teleosts. Reviews in Fish Biology and Fisheries 6: 287-318.
- Tyler C, van der Eerden B, Jobling S, Panter G, Sumpter J. 1996. Measurement of vitellogenin, a biomarker for exposure to oestrogenic chemicals, in a wide variety of cyprinid fish. Journal of Comparative Physiology and Biology 166: 418-426.
- Villeneuve DL, Jensen KM, Cavallin JE, Durhan EJ, Garcia-Reyero N, Kahl MD, Leino RL, Makynen EA, Wehmas LC, Perkins EJ, Ankley GT. Effects of the antimicrobial contaminant triclocarban, and co-exposure with the androgen 17β-trenbolone, on reproductive function and ovarian transcriptome of the fathead minnow (Pimephales promelas). Environ Toxicol Chem. 2017 Jan;36(1):231-242. doi: 10.1002/etc.3531.
-
-